TRP2 (SGD:S000000892)
GO-CAM causal activity model. Organism: Saccharomyces cerevisiae S288C.

Annotated activities:
- TRP2 has anthranilate synthase activity [PMID 3881257]
- TRP2 acts in L-tryptophan biosynthetic process [PMID 8432699]
Other statements:
- TRP2 (located in cytoplasm) [PMID 14562095]
- TRP2 (part of anthranilate synthase complex) [PMID 3881257]